EC 2.4.1.216: trehalose 6-phosphate phosphorylase (BRENDA)
Reaction: alpha,alpha-trehalose 6-phosphate + phosphate = glucose 6-phosphate + beta-D-glucose 1-phosphate
Class: Transferases > Glycosyltransferases > Hexosyltransferases
Synonyms: TPP, trehalose-6-phosphate phosphatase, TrePP
MetaCyc pathways: trehalose degradation III

Protein:
- Carnobacterium divergens, Carnobacterium maltaromaticum, Carnobacterium sp., Carnobacterium sp. 496, Enterococcus faecalis, Lactiplantibacillus pentosus, Lactiplantibacillus plantarum, Lactobacillus casei ssp. casei, Lactobacillus delbrueckii ssp. delbrueckii, Lactococcus lactis, Lactococcus lactis ssp. cremoris, Lactococcus lactis ssp. lactis, Lactococcus plantarum, Lactococcus raffinolactis, Leuconostoc mesenteroides ssp. dextranicum, Leuconostoc pseudomesenteroides, Limosilactobacillus reuteri, Oenococcus oeni, Pediococcus acidilactici, Pediococcus damnosus, Pediococcus pentosaceus, Tetragenococcus halophilus, Vagococcus salmoninarum, Weissella viridescens, Lactococcus lactis ssp. lactis JCM 5805, Lactococcus lactis subsp. lactis [Andersson U.; Radström 2002, Taguchi 2017, Taguchi 2020]
- and strain derivatives, overview, gene trePP; Lactococcus lactis, Lactococcus lactis MG1363 [Carvalho 2011]
- collected from the upper Chesapeake Bay, China; Callinectes sapidus [Shi 2014]
- high activity; Enterococcus faecium, Leuconostoc weissella [Andersson U.; Radström 2002]
- trePP (Q9CID5) (CAA77100); Lactococcus lactis, Lactococcus lactis IL1403 [Andersson 2001]

Natural substrates and products:
- alpha,alpha-trehalose 6-phosphate + phosphate -> D-glucose 6-phosphate + beta-D-glucose 1-phosphate; Callinectes sapidus [Shi 2014]
- glucose 6-phosphate + beta-D-glucose 1-phosphate <=> alpha,alpha-trehalose 6-phosphate + phosphate (trehalose 6-phosphate is an important intermediate for trehalose biosynthesis. Trehalose 6-phosphate is an endogenous signaling molecule that regulates plant development and stress responses); Lactococcus lactis subsp. lactis [Taguchi 2020]
- trehalose 6-phosphate + phosphate -> glucose 6-phosphate + beta-D-glucose 1-phosphate; Lactiplantibacillus plantarum, Lactococcus lactis, Enterococcus faecalis, Enterococcus faecium, Pediococcus pentosaceus, Pediococcus acidilactici, Lactiplantibacillus pentosus, Oenococcus oeni, Limosilactobacillus reuteri, Weissella viridescens, Lactococcus raffinolactis, Pediococcus damnosus, Tetragenococcus halophilus, Carnobacterium sp., Carnobacterium divergens, Carnobacterium maltaromaticum, Lactobacillus casei ssp. casei, Lactobacillus delbrueckii ssp. delbrueckii, Lactococcus lactis ssp. cremoris, Lactococcus lactis ssp. lactis, Lactococcus plantarum, Leuconostoc mesenteroides ssp. dextranicum, Leuconostoc pseudomesenteroides, Leuconostoc weissella, Vagococcus salmoninarum, Carnobacterium sp. 496 [Andersson U.; Radström 2002]
- trehalose 6-phosphate + phosphate <=> glucose 6-phosphate + beta-D-glucose 1-phosphate (formation of trehalose 6-phosphate is favoured); Lactococcus lactis, Lactococcus lactis IL1403 [Andersson 2001]

Substrates and products:
- alpha,alpha-trehalose 6-phosphate + phosphate <=> glucose 6-phosphate + beta-D-glucose 1-phosphate; Lactococcus lactis ssp. lactis, Lactococcus lactis ssp. lactis JCM 5805 [Taguchi 2017]
- glucose 6-phosphate + beta-D-glucose 1-phosphate <=> alpha,alpha-trehalose 6-phosphate + phosphate; Lactococcus lactis ssp. lactis, Lactococcus lactis ssp. lactis JCM 5805, Lactococcus lactis subsp. lactis [Taguchi 2017, Taguchi 2020]
- mannose 6-phosphate + beta-D-glucose 1-phosphate -> alpha-D-Glc-(1->1)-alpha-D-Man6P + phosphate (mannose 6-phosphate is a poor substrate. Relative activity compared to glucose 6-phosphate is 0.05%); Lactococcus lactis ssp. lactis, Lactococcus lactis ssp. lactis JCM 5805 [Taguchi 2017]

Inhibitors (-):
- beta-D-glucose 1-phosphate; Lactococcus lactis ssp. lactis [Taguchi 2017]

Ki:
- 0.519 mM for beta-D-glucose 1-phosphate (pH 5.5, 30°C); Lactococcus lactis ssp. lactis [Taguchi 2017]

KM:
- 0.413 mM for beta-D-glucose 1-phosphate (pH 5.5, 30°C); Lactococcus lactis ssp. lactis [Taguchi 2017]
- 0.9 mM for beta-D-glucose 1-phosphate; Lactococcus lactis [Andersson 2001]
- 1.85 mM for glucose 6-phosphate (pH 5.5, 30°C); Lactococcus lactis ssp. lactis [Taguchi 2017]
- 32 mM for phosphate; Lactococcus lactis [Andersson 2001]
- 4 mM for glucose 6-phosphate; Lactococcus lactis [Andersson 2001]
- 6 mM for trehalose 6-phosphate; Lactococcus lactis [Andersson 2001]

kcat:
- 759 s-1 for glucose 6-phosphate (pH 5.5, 30°C); Lactococcus lactis ssp. lactis [Taguchi 2017]

Specific activity:
- 0.8 µmol/min/mg; Leuconostoc weissella [Andersson U.; Radström 2002]
- 0.82 µmol/min/mg; Enterococcus faecium [Andersson U.; Radström 2002]
- 32.4 µmol/min/mg; Lactococcus lactis [Andersson 2001]

Function:
- physiological function (genes trePP and pgmB, encoding trehalose 6-phosphate phosphorylase and beta-phosphoglucomutase, respectively, enable the synthesis of trehalose 6-phosphate in the organism); Lactococcus lactis [Carvalho 2011]

Source tissue:
- cell culture; Lactiplantibacillus plantarum, Lactococcus lactis, Enterococcus faecalis, Enterococcus faecium, Pediococcus pentosaceus, Pediococcus acidilactici, Lactiplantibacillus pentosus, Oenococcus oeni, Limosilactobacillus reuteri, Weissella viridescens, Lactococcus raffinolactis, Pediococcus damnosus, Tetragenococcus halophilus, Carnobacterium sp., Carnobacterium divergens, Carnobacterium maltaromaticum, Lactobacillus casei ssp. casei, Lactobacillus delbrueckii ssp. delbrueckii, Lactococcus lactis ssp. cremoris, Lactococcus lactis ssp. lactis, Lactococcus plantarum, Leuconostoc mesenteroides ssp. dextranicum, Leuconostoc pseudomesenteroides, Leuconostoc weissella, Vagococcus salmoninarum [Andersson U.; Radström 2002, Andersson 2001]
- culture condition:trehalose-grown cell; Lactococcus lactis [Andersson 2001]

Variants:
- endogenous genes trePP and pgmB, encoding trehalose 6-phosphate phosphorylase and beta-phosphoglucomutase, respectively, provide the synthesis of trehalose 6-phosphate, which can be transformed into trehalose by transgenically expressed trehalose 6-phosphate phosphatase, the respective gene otsB from the food-grade organism Propionibacterium freudenreichii is expressed in Lactobacillus lactis. Trehalose-producing strains show improved tolerance of 5 to 10fold higher survivability to acid at pH 3.0 and cold shock of 4°C, also a strong improvement in cell survival in response to heat shock of 45°C is achieved, but no protection is rendered against dehydration, phenotype overview; Lactococcus lactis [Carvalho 2011]

Subunits:
- homodimer (2 * 90000, SDS-PAGE); Lactococcus lactis ssp. lactis [Taguchi 2017]
- monomer (1 * 94000, SDS-PAGE); Lactococcus lactis [Andersson 2001]

Molecular weight:
- 184000 Da (blue native PAGE); Lactococcus lactis ssp. lactis [Taguchi 2017]
- 88387 Da (calculated from sequence); Lactococcus lactis ssp. lactis [Taguchi 2017]
- 90000 Da (SDS-PAGE); Lactococcus lactis ssp. lactis [Taguchi 2017]
- 94000 Da (gel filtration); Lactococcus lactis [Andersson 2001]

pH optimum:
- 4.8 (synthesis of alpha,alpha-trehalose 6-phosphate); Lactococcus lactis ssp. lactis [Taguchi 2017]
- 6.3; Lactococcus lactis [Andersson 2001]
- 7 (assay at); Lactococcus lactis [Carvalho 2011]

Temperature optimum:
- 30 °C (assay at); Lactococcus lactis [Carvalho 2011]
- 35 °C; Lactococcus lactis [Andersson 2001]
- 40 °C; Lactococcus lactis ssp. lactis [Taguchi 2017]

Temperature range:
- 25-50 °C (25°C: about 45% of maximal activity, 50°C: about 80% of maximal activity); Lactococcus lactis ssp. lactis [Taguchi 2017]

pH stability:
- 4.5-9 (activity is retained after incubation at pH 4.5-9.0 at 4°C for 24 h); Lactococcus lactis ssp. lactis [Taguchi 2017]
- 5-8 (activity is retained after incubation at pH 5.0-8.0 at 30°C for 15 min); Lactococcus lactis ssp. lactis [Taguchi 2017]

Thermal stability:
- 30 °C (activity is retained after incubation at pH 5.0-8.0 at 30°C for 15 min); Lactococcus lactis ssp. lactis [Taguchi 2017]

Storage:
- 4°C, activity of is retained after incubation at pH 4.5-9.0 for 24 h; Lactococcus lactis ssp. lactis [Taguchi 2017]

Cloning:
- DNA and amino acid sequence determination and analysis, sequence comparison, quantitative RT-PCR enzyme expression analysis; Callinectes sapidus [Shi 2014]
- expression in Escherichia coli; Lactococcus lactis ssp. lactis, Lactococcus lactis subsp. lactis [Taguchi 2017, Taguchi 2020]
- overexpression in Escherichia coli and Lactococcus lactis; Lactococcus lactis [Andersson 2001]

Purification:
- to homogeneity; Lactococcus lactis [Andersson 2001]

Application:
- synthesis (efficient one-pot enzymatic synthesis of trehalose 6-phosphate. The one-pot reaction of trehalose 6-phosphate phosphorylase and maltose phosphorylase enables production of 65 mM trehalose 6-phosphate from 100 mM maltose, 100 mM Glc6P, and 20 mM inorganic phosphate. Addition of beta-phosphoglucomutase to this reaction produces glucose 6-phosphate from beta-glucose 1-phosphate and thus reduces requirement of glucose 6-phosphate as a starting material. Within the range of 20-469 mM inorganic phosphate tested, the 54 mM concentration yielded the highest amount of trehalose 6-phosphate (33 mM). Addition of yeast increases the yield because of its glucose consumption. From 100 mmol maltose and 60 mmol inorganic phosphate, the production of 37.5 mmol trehalose 6-phosphate in a one-pot reaction (100 ml) is achieved, and 9.4 g trehalose 6-phosphate dipotassium salt is obtained); Lactococcus lactis subsp. lactis [Taguchi 2020]

Names used:
- TPP; Callinectes sapidus [Shi 2014]
- trehalose-6-phosphate phosphatase; Callinectes sapidus [Shi 2014]
- TrePP; Lactococcus lactis, Lactococcus lactis ssp. lactis, Lactococcus lactis subsp. lactis [Andersson 2001, Carvalho 2011, Taguchi 2017, Taguchi 2020]

References:
[Andersson U.; Radström 2002] Andersson U.; Radström, P. beta-Glucose 1-phosphate-interconverting enzymes in maltose- and trehalose-fermenting lactic acid bacteria (2002), Environ. Microbiol., 4, 81-88.
[Andersson 2001] Andersson, U.; Levander, F.; Radström, P. Trehalose-6-phosphate phosphorylase is part of a novel metabolic pathway for trehalose utilization in Lactococcus lactis (2001), J. Biol. Chem., 276, 42707-42713.
[Carvalho 2011] Carvalho, A.L.; Cardoso, F.S.; Bohn, A.; Neves, A.R.; Santos, H. Engineering trehalose synthesis in Lactococcus lactis for improved stress tolerance (2011), Appl. Environ. Microbiol., 77, 4189-4199.
[Shi 2014] Shi, Q.; Chung, J.S. Trehalose metabolism in the blue crab Callinectes sapidus: isolation of multiple structural cDNA isoforms of trehalose-6-phosphate synthase and their expression in muscles (2014), Gene, 536, 105-113.
[Taguchi 2017] Taguchi, Y.; Saburi, W.; Imai, R.; Mori, H. Evaluation of acceptor selectivity of Lactococcus lactis ssp. lactis trehalose 6-phosphate phosphorylase in the reverse phosphorolysis and synthesis of a new sugar phosphate (2017), Biosci. Biotechnol. Biochem., 81, 1512-1519 .
[Taguchi 2020] Taguchi, Y.; Saburi, W.; Imai, R.; Mori, H. Efficient one-pot enzymatic synthesis of trehalose 6-phosphate using GH65 alpha-glucoside phosphorylases (2020), Carbohydr. Res., 488, 107902 .